strychnine biosynthesis (MetaCyc pathway; reactions matched in BKMS-react)

- 3alpha(S)-strictosidine beta-glucosidase (EC 3.2.1.105); raucaffricine beta-glucosidase (EC 3.2.1.125): strictosidine + H2O = D-glucose + strictosidine aglycone
   note: natural substrates
   ids: KEGG R03820; MetaCyc STRICTOSIDINE-BETA-GLUCOSIDASE-RXN; BRENDA BR15979
- geissoschizine dehydrogenase (EC 1.3.1.36): 19E-geissoschizine + NADP+ = 4,21-dehydrogeissoschizine + NADPH
   note: natural substrates
   ids: MetaCyc GEISSOSCHIZINE-DEHYDROGENASE-RXN
-  (EC 1.14.19.M23): 19E-geissoschizine + H+ + dioxygen + reduced [NADPH-hemoprotein reductase] = intermediate I + H2O + oxidized [NADPH-hemoprotein reductase]
   note: natural substrates, generic, protein
   ids: MetaCyc RXN-19985
- no enzyme assigned: norfluorocurarine + dioxygen + NADPH + H+ = Wieland-Gumlich aldehyde + H2O + NADP+
   note: Stereospecific reduction of the endocyclic double bond of |FRAME: CPD-24090| by NADPH, followed by hydroxylation, provides the |FRAME: CPD-24091|, which was first isolated by Heimberger and Scott in 1973 |CITS: [Heimberger73]|, although previously synthesized by Wieland and Gumlich in 1932 |CITS: [Wieland32]|.; natural substrates
   ids: MetaCyc RXN-22115
-  (EC 2.3.3): Wieland-Gumlich aldehyde + acetyl-CoA + H2O = prestrychnine + coenzyme A
   note: To complete the strychnidine backbone from the intermediate |FRAME: CPD-24091|, two additional carbons are required. Robinson et al has suggested that they originate from acetate |CITS: [Anet53]|. This proposal was proven by Schlatter in 1969 |CITS: [Schlatter69]|. It is believed that the process proceeds via |FRAME: CPD-24092|, formed by an aldol condensation involving acetyl-CoA |CITS: [11777429]|.; natural substrates
   ids: MetaCyc RXN-22116
- no enzyme assigned: strictosidine aglycone = cathenamine + H2O
   note: natural substrates
   ids: MetaCyc RXN-8223
-  (EC SPONTANEOUS): 4,21-Dehydrogeissoschizine <=> Cathenamine
   note: spontaneous(following EC3.2.1.105 or R03820+R05844+R05845+R05824   reaction)   Ref:1. J Biol Chem. 2000;275(5):3051-3056; natural substrates
   ids: KEGG R05846; MetaCyc RXN-19979
- no enzyme assigned: intermediate I = dehydropreakuammicine
   note: natural substrates, generic
   ids: MetaCyc RXN-22113
- no enzyme assigned: prestrychnine = strychnine + H2O
   note: natural substrates
   ids: MetaCyc RXN-22117
- no enzyme assigned: dehydropreakuammicine + H2O = norfluorocurarine + CO2 + methanol
   note: Hydrolysis of the methyl ester of |FRAME: CPD-24089| and decarboxylation leads to formation of |FRAME: CPD-24090| |CITS: [Heimberger73]|.; natural substrates
   ids: MetaCyc RXN-22114
Gene names in square brackets are Swiss-Prot proteins with that EC number.